Pathway: glycerol degradation via glycerol kinase pathway
Organism: Bordetella pertussis (strain Tohama I / ATCC BAA-589 / NCTC 13251)

Class: Polyol metabolism

Sub-pathway: sn-glycerol 3-phosphate from glycerol
Step 1 of 1: Glycerol kinase, gene glpK (BP3825), UniProt Q7VSU7, EC 2.7.1.30
  glycerol + ATP = sn-glycerol 3-phosphate + ADP + H(+) [RHEA:21644]
  Regulation: Inhibited by fructose 1,6-bisphosphate (FBP).
  Function: Key enzyme in the regulation of glycerol uptake and metabolism. Catalyzes the phosphorylation of glycerol to yield sn-glycerol 3-phosphate.
  Evidence for the pathway: by sequence model
